3-hydroxy-4-methyl-L-proline (cpd34735) in ModelSEED biochemistry

formula C6H11NO3, charge 0, mass 145.158; SMILES C[C@H]1C[NH2+][C@H](C(=O)[O-])[C@H]1O; InChIKey COHFSKKGVFGDFH-YUPRTTJUSA-N

MetaCyc CPD-17747

Formed in:
- O2 + H+ + NADH-P-OR-NOP + 4-methyl-proline <=> H2O + NAD-P-OR-NOP + 3-hydroxy-4-methyl-L-proline (rxn48191)
Consumed in:
- ATP + 3-hydroxy-4-methyl-L-proline + CPD-17746 <=> ADP + Phosphate + H+ + CPD-17750 (rxn47205)